Decreased, Triiodothyronine (T3) leads to Reduced, Posterior swim bladder inflation
Key event relationship 1027, AOP-Wiki
Upstream event: Decreased, Triiodothyronine (T3)
Downstream event: Reduced, Posterior swim bladder inflation

Taxa (evidence): zebrafish (high), fathead minnow (moderate)
Life stages: Embryo (high)
Sex: Unspecific (moderate)

Part of:
- Deiodinase 2 inhibition leading to increased mortality via reduced posterior swim bladder inflation (AOP 155)
- Deiodinase 1 inhibition leading to increased mortality via reduced posterior swim bladder inflation (AOP 157)

Description:
Reduced T3 levels prohibit local TH action in the target tissues. The site of decreased T3 in this case is the swim bladder. Since swim bladder development and/or inflation is regulated by thyroid hormones, this results in impaired posterior chamber inflation.

Weight of evidence:
There is convincing evidence that decreased T3 levels result in impaired posterior chamber inflation, but the underlying mechanisms are not completely understood. The quantitative understanding is currently very limited because T3 levels and posterior inflation are seldom measured in the same study. Therefore the evidence supporting this KER can be considered moderate.

Biological plausibility:
Thyroid hormones are known to be involved in development, especially in metamorphosis in amphibians and in embryonic-to-larval transition (Liu and Chan, 2002) and larval-to-juvenile transition (Brown et al., 1997) in fish. Inflation of the posterior chamber is part of the embryonic-to-larval transition in fish, together with structural and functional maturation of the mouth and gastrointestinal tract, and resorption of the yolk sac (Liu and Chan, 2002). Marelli et al. (2016) showed that thyroid hormone receptor alpha and beta are both expressed in swim bladder tissue of zebrafish at 5 days post fertilization, corresponding to the timing of posterior inflation. this time point has additionally been shown to coincide with increased T3 and T4 levels (Chang et al., 2012), suggesting that posterior inflation is under thyroid hormone regulation.

Empirical evidence:
- Maternal injection of T3, resulting in increased T3 concentrations in the eggs of striped bass (Morone saxatilis) lead to significant increases in both swim bladder inflation and survival (Brown et al., 1988).
- Dong et al. (2013) and Thisse et al. (2003) showed localized expression of DIO1 and DIO2 in the swim bladder tissue of 96 and 120 hpf zebrafish larvae, suggesting that local activation of thyroid hormones (i.e. conversion of T4 to T3) is required in swim bladder tissue around that time period.
- Marelli et al. (2016) used morpholinos to block translation of thryoid hormone receptor alpha or beta in zebrafish. They found that thyroid hormone receptor alpha and beta knockdowns failed to inflate the posterior chamber of the swim bladder by 120 hpf, indicating that the action of T3 is needed for proper inflation of the posterior chamber. High T3 doses partially rescued the negative impact in partially resistant mutants, further confirming the importance of T3 in this process.
- Stinckens et al. (2018) showed that effects on posterior chamber inflation in zebrafish could be predicted based on in chemico DIO2 inhibition potential with only few false positives and false negatives. While T3 levels were not determined in this study, DIO2 inhibition is expected to result in decreased T3 levels.
- Bagci et al. (2015) and Heijlen et al. (2013, 2014) reported that knockdown of DIO1+2 in zebrafish resulted in impairment of the inflation of the posterior chamber of the swim bladder. DIO1 and 2 knockdown is expected to result in reduced T3 levels. Indeed, Walpita et al. (2009, 2010) showed that T3 supplementation effectively rescued the effects of DIO1 and 2 knockdown, while T4 supplementation did not.
- de Vrieze et al. (2014) found that knockdown of monocarboxylate transporter 8 (mct8) in zebrafish resulted in a dose-dependent impairment of posterior chamber inflation. Since this transporter is known to transport thyroid hormones across cell membranes, this supports the importance of thyroid hormones in regulating posterior chamber inflation.
- Shi et al. (2019) found that exposure of adult zebrafish to 6:2 chlorinated polyfluorinated ether sulfonate (F-53B), an alternative to perfluorooctanesulfonate (PFOS), decreased T3 levels in both male and female zebrafish. Additionally, F-53B was maternally transferred to the offspring. Decreased T3 levels together with impaired posterior chamber inflation was observed in the F1 offspring. Decreased T3 levels together with impaired posterior chamber inflation was observed in the F1 offspring. Although the assumed site of T3 decrease is in the swim bladder tissue itself, most fish early life stage studies only quantify whole-body T3 levels which does not allow for making the distinction between systemic and local T3 levels.
- Wang et al. (2020) observed a decrease of whole-body T3 as well as impaired posterior chamber inflation in zebrafish exposed to perfluorooctanoic acid and perfluoropolyether carboxylic acids from fertilization until the age of 5 days. Exogenous T3 or T4 supplementation partly rescued PFECA-induced posterior swim bladder malformation, confirming the causal relationship between reduced T3 levels and reduced posterior chamber inflation.
- Molla et al. (2019) showed that T3 supplementation increased posterior chamber diameter in zebrafish larvae. This confirms that T3 plays an important role in posterior swim bladder inflation.

Uncertainties and inconsistencies:
The mechanism through which altered TH levels result in impaired posterior chamber inflation still needs to be elucidated. It is currently unclear which aspect of swim bladder development and inflation is affected by TH disruption. Based on the developmental stages of the posterior chamber, several hypotheses could explain effects on posterior chamber inflation due to disrupted TH levels. A first hypothesis includes effects on the budding of the posterior chamber inflation. Secondly, the effect on posterior chamber inflation could also be caused by disturbing the formation and growth of the three tissue layers of this organ. It has been reported that the Hedgehog signalling pathway plays an essential role in swim bladder development and is required for growth and differentiation of cells of the swim bladder. The Wnt/β-catenin signalling pathway is required for the organization and growth of all three tissue layers (Yin et al., 2011, 2012, Winata 2009, Kress et al., 2009). Both signalling pathways have been related to THs in amphibian and rodent species (Kress et al., 2009; Plateroti et al., 2006; Stolow and Shi, 1995). Molla et al. (2019) showed that insulin-like growth factor (IGF‐1) plays a role in swim bladder inflation/maturation in zebrafish. Reinwald et al. (2021) showed that T3 and propylthiouracil treatment of zebrafish embryos altered expression of genes involved in muscle contraction and functioning in an opposing fashion. The authors suggested impaired muscle function as an additional key event between decreased T3 levels and reduced swim bladder inflation. Several other hypotheses include effects on the successful initial inflation of the posterior chamber, effects on lactic acid production that is required for the maintenance of the swim bladder volume, or effects on the production of surfactant that is crucial to maintain the surface tension necessary for swim bladder inflation.
Another uncertainty lies in the systemic versus local changes in T3 levels and the relative importance of the different T4 activating iodothyronine deiodinases (DIO1, DIO2) in regulating swim bladder inflation. Stinckens et al. (2018) showed that exposure of zebrafish embryos to seven strong DIO1 inhibitors (measured using in chemico enzyme inhibition assays), six out of seven compounds impaired posterior chamber inflation, but almost all of these compounds also inhibit DIO2. Tetrachlorobisphenol A (TCBPA), the only compound that inhibits DIO1 and not DIO2, had no effect on the posterior swim bladder. Exposure to strong DIO2 inhibitors on the other hand affected posterior chamber inflation and/or surface area in all cases. These results suggest that DIO2 enzymes may play a more important role in swim bladder inflation compared to DIO1 enzymes. In the ToxCast DIO2 inhibition single concentration assay, 304 out of 1820 chemicals were positive and 177 of these were also positive for DIO1 inhibition (viewed on 5/7/2022). This complicates the distinction between the relative contribution of DIO1 and DIO2 inhibition to reduced swim bladder inflation. It has been previously suggested that DIO2 is the major contributor to TH activation in developing zebrafish embryos (Darras et al., 2015; Walpita et al., 2010). It has been shown that a morpholino knockdown targeting DIO1 mRNA alone did not affect embryonic development in zebrafish, while knockdown of DIO2 delayed progression of otic vesicle length, head-trunk angle and pigmentation index (Houbrechts et al., 2016; Walpita et al., 2010, 2009). DIO1 inhibition may only become essential in hypothyroidal circumstances, for example when DIO2 is inhibited or in case of iodine deficiency, in zebrafish (Walpita et al., 2010) and mice (Galton et al., 2009; Schneider et al., 2006).
As reported by Bagci et al. (2015) and Heijlen et al. (2014), posterior chamber inflation was impaired in DIO3 knockdown zebrafish. Heijlen et al. (2014) additionally reported histologically abnormal tissue layers in the swim bladder of DIO3 knockdown zebrafish. DIO3 is a thyroid hormone inactivating enzyme, which would result in higher levels of T3. Wei et al. (2018) showed that exposure to bisphenol S in adult zebrafish decreased T4 levels and increased T3 levels, and these changes in thyroid hormone levels were transferred to the offspring, in which impaired swim bladder inflation was observed. This indicates that not only too low, but also too high T3 levels, impact posterior chamber inflation. The underlying mechanism is currently unknown.
In the study of Cavallin et al. (2017) fathead minnow embryos were exposed to IOP, a model iodothyronine deiodinase inhibitor that is assumed to inhibit all three deiodinase enzymes (DIO1,2,3). The authors observed increased whole-body T3 concentrations in 4 and 6 day old embryos, together with impaired posterior chamber inflation. Transcript levels of DIO1, 2 and 3 remained unaltered and thus offered no proof of a compensatory mechanism that could explain these results.
The earliest life stages of teleost fish rely on maternally transferred THs to regulate certain developmental processes until embryonic TH synthesis is active (Power et al., 2001). As a result, posterior swim bladder chamber inflation, which occurs early during development, appears to be less sensitive to inhibition of TH synthesis than to inhibition of the conversion of T4 to T3 (Stinckens et al., 2016, 2018; Nelson et al., 2016). There have however been a few reports of reduced posterior inflation upon inhibition of TH synthesis (Liu and Chan, 2002). It must however be noted that these observations could reflect delayed inflation due to a general delay in development rather than a direct effect on the swim bladder. Longer observations would have to clarify this.

Quantitative understanding:
Studies measuring both T3 levels and posterior chamber inflation are scarce and a quantitative relationshiop has not been established yet.

Taxonomic applicability:
Taxonomic: Teleost fish can be divided in two groups according to swim bladder morphology: physoclistous (e.g., yellow perch, sea bass, striped bass, medaka) and physostomous (e.g., zebrafish and fathead minnow). Physostomous fish retain a duct between the digestive tract and the swim bladder during adulthood allowing them to gulp air at the surface to fill the swim bladder. In contrast, in physoclistous fish, once initial inflation by gulping atmospheric air at the water surface has occurred, the swim bladder is closed off from the digestive tract and swim bladder volume is regulated by gas secretion into the swim bladder (Woolley and Qin, 2010).
Much of the evidence for impaired posterior chamber of the swim bladder currently comes from work on zebrafish and fathead minnow (Stinckens et al., 2018; Cavallin et al., 2017; Wang et al., 2020). Increasing evidence is becoming available on defects of swim bladder inflation in medaka (Oryzias latipes), a species with only one swim bladder chamber (Gonzalez-Doncel et al., 2003; Dong et al., 2016; Kupsco et al., 2016; Mu et al., 2017; Pandelides et al., 2021). Exposure to T3, methimazole, heptafluorobutanoic acid (PFBA) and tris[1,3-dichloro-2-propyl] phosphate (TDCPP) inhibited inflation of the swim bladder in female medaka. Interestingly, for those females that developed a swim bladder, exposure to methimazole and all halogenated chemicals with the exception of PFBA, resulted in larger swim bladders (Godfrey et al., 2019). Horie et al. (2022) elucidated the timing of swim bladder inflation in medaka and compared effects on the swim bladder after exposure of zebrafish and medaka to PFBA and TDCPP. This KER is plausibly applicable across fish species with swim bladders, both physostomous and physoclistous.
Life stage: This KER is only applicable to early embryonic development, which is the period where the posterior swim bladder chamber inflates. The relationship between reduced T3 levels and reduced posterior chamber inflation is not applicable to older larvae that successfully inflated the posterior chamber but show impaired anterior chamber inflation after chronic exposure to low concentrations of thyroid hormone system disruptors. In 32 day old zebrafish exposed to methimazole, propylthiouracil, 2-mercaptobenzothiazole or iopaonic acid (Stinckens et al., 2016, 2020) as well as in 14-21 day old fathead minnows exposed to iopaonic acid (Cavallin et al., 2017), a clear inverse relationship was found. With decreasing whole-body T3 concentrations, posterior chamber volume increased, suggesting a possible compensatory mechanism for the observed decrease in anterior chamber volume. As a result, the sum of both chamber surfaces, reflecting the total amount of gas, was equal to controls for most treatments (Stinckens et al., 2016; Stinckens et al., 2020).
Sex: This KER is plausibly applicable to both sexes. Sex differences are not often investigated in tests using early life stages of fish. In medaka, sex can be morphologically distinguished as soon as 10 days post fertilization. Females appear more susceptible to thyroid‐induced swim bladder dysfunction compared with males (Godfrey et al., 2019). In zebrafish and fathead minnow, it is currently unclear whether sex-related differences are important in determining the magnitude of the changes in this KER. Zebrafish are undifferentiated gonochorists since both sexes initially develop an immature ovary (Maack and Segner, 2003). Immature ovary development progresses until approximately the onset of the third week. Later, in female fish immature ovaries continue to develop further, while male fish undergo transformation of ovaries into testes. Final transformation into testes varies among male individuals, however finishes usually around 6 weeks post fertilization. Since the posterior chamber inflates around 5 days post fertilization in zebrafish, when sex differentiation has not started yet, sex differences are expected to play a minor role. Fathead minnow gonad differentiation also occurs during larval development. Fathead minnows utilize a XY sex determination strategy and markers can be used to genotype sex in life stages where the sex is not yet clearly defined morphologically (Olmstead et al., 2011). Ovarian differentiation starts at 10 dph followed by rapid development (Van Aerle et al., 2004). At 25 dph germ cells of all stages up to the primary oocytes stage were present and at 120 dph, vitellogenic oocytes were present. The germ cells (spermatogonia) of the developing testes only entered meiosis around 90–120 dph. Mature testes with spermatozoa are present around 150 dph. Since the posterior chamber inflates around 6 days post fertilization (1 dph) in fathead minnows, sex differences are expected to play a minor role in this KER.

References:
Bagci, E., Heijlen, M., Vergauwen, L., Hagenaars, A., Houbrechts, A.M., Esguerra, C.V., Blust, R., Darras, V.M., Knapen, D., 2015. Deiodinase knockdown during early zebrafish development affects growth, development, energy metabolism, motility and phototransduction. PLOS One 10, e0123285.
Brown, C.L., Doroshov, S.I., Nunez, J.M., Hadley, C., Vaneenennaam, J., Nishioka, R.S., Bern, H.A., 1988. Maternal triiodothyronine injections cause increases in swimbladder inflation and survival rates in larval striped bass, morone-saxatilis. Journal of Experimental Zoology 248, 168-176.
Brown, D.D., 1997. The role of thyroid hormone in zebrafish and axolotl development. Proceedings of the National Academy of Sciences of the United States of America 94, 13011-13016.
Cavallin, J.E., Ankley, G.T., Blackwell, B.R., Blanksma, C.A., Fay, K.A., Jensen, K.M., Kahl, M.D., Knapen, D., Kosian, P.A., Poole, S.T., Randolph, E.C., Schroeder, A.L., Vergauwen, L., Villeneuve, D.L., 2017. Impaired swim bladder inflation in early life stage fathead minnows exposed to a deiodinase inhibitor, iopanoic acid. Environmental Toxicology and Chemistry 36, 2942-2952.
Chang, J., Wang, M., Gui, W., Zhao, Y., Yu, L., Zhu, G., 2012. Changes in Thyroid Hormone Levels during Zebrafish Development. Zoological Science 29, 181-184.
Darras, V.M., Houbrechts, A.M., Van Herck, S.L.J., 2015. Intracellular thyroid hormone metabolism as a local regulator of nuclear thyroid hormone receptor-mediated impact on vertebrate development. Biochimica Et Biophysica Acta-Gene Regulatory Mechanisms 1849, 130-141.
de Vrieze, E., van de Wiel, S.M.W., Zethof, J., Flik, G., Klaren, P.H.M., Arjona, F.J., 2014. Knockdown of Monocarboxylate Transporter 8 (mct8) Disturbs Brain Development and Locomotion in Zebrafish. Endocrinology 155, 2320-2330.
Dong, W., Macaulay, L.J., Kwok, K.W., Hinton, D.E., Stapleton, H.M., 2013. Using whole mount in situ hybridization to examine thyroid hormone deiodinase expression in embryonic and larval zebrafish: a tool for examining OH-BDE toxicity to early life stages. Aquat Toxicol 132-133, 190-199.
Dong W, Liu J, Wei LX, Yang JF, Chernick M, Hinton DE. 2016. Developmental toxicity from exposure to various forms of mercury compounds in medaka fish (oryzias latipes) embryos. Peerj. 4.
Galton, V.A., Schneider, M.J., Clark, A.S., St Germain, D.L., 2009. Life without thyroxine to 3,5,3'-triiodothyronine conversion: studies in mice devoid of the 5'-deiodinases. Endocrinology 150, 2957-2963.
Godfrey A, Hooser B, Abdelmoneim A, Sepulveda MS. 2019. Sex-specific endocrine-disrupting effects of three halogenated chemicals in japanese medaka. Journal of Applied Toxicology. 39(8):1215-1223.
Gonzalez-Doncel M, de la Pena E, Barrueco C, Hinton DE. 2003. Stage sensitivity of medaka (oryzias latipes) eggs and embryos to permethrin. Aquatic Toxicology. 62(3):255-268.
Horie, Y., Nomura, M., Okamoto, K., Takahashi, C., Sato, T., Miyagawa, S., Okamura, H., Iguchi, T., 2022. Effect of thyroid hormone-disrupting chemicals on swim bladder inflation and thyroid hormone-related gene expression in Japanese medaka and zebrafish. Journal of Applied Toxicology. DOI: 10.1002/jat.4302
Heijlen, M., Houbrechts, A., Bagci, E., Van Herck, S., Kersseboom, S., Esguerra, C., Blust, R., Visser, T., Knapen, D., Darras, V., 2014. Knockdown of type 3 iodothyronine deiodinase severely perturbs both embryonic and early larval development in zebrafish. Endocrinology 155, 1547-1559.
Heijlen, M., Houbrechts, A.M., Darras, V.M., 2013. Zebrafish as a model to study peripheral thyroid hormone metabolism in vertebrate development. Gen.Comp. Endocrinol. 188, 289–296, http://dx.doi.org/10.1016/j.ygcen.2013.04.004.
Kress, E., Rezza, A., Nadjar, J., Samarut, J., Plateroti, M., 2009. The frizzled-related sFRP2 gene is a target of thyroid hormone receptor alpha1 and activates beta-catenin signaling in mouse intestine. J Biol Chem 284, 1234-1241.
Kupsco A, Schlenk D. 2016. Stage susceptibility of japanese medaka (oryzias latipes) to selenomethionine and hypersaline developmental toxicity. Environmental Toxicology and Chemistry. 35(5):1247-1256.
Liu, Y.W., Chan, W.K., 2002. Thyroid hormones are important for embryonic to larval transitory phase in zebrafish. Differentiation 70, 36-45.
Maack, G., Segner, H., 2003. Morphological development of the gonads in zebrafish. Journal of Fish Biology 62, 895-906.
Marelli, F., Carra, S., Agostini, M., Cotelli, F., Peeters, R., Chatterjee, K., Persani, L., 2016. Patterns of thyroid hormone receptor expression in zebrafish and generation of a novel model of resistance to thyroid hormone action. Molecular and Cellular Endocrinology 424, 102-117.
Molla, M.H.R., Hasan, M.T., Jang, W.J., Diaz, C.D.S., Appenteng, P., Marufchoni, H., Jahan, B., Brown, C.L., 2019. Thyroid hormone-induced swim bladder and eye maturation are transduced by IGF-1 in zebrafish embryos. Aquaculture Research 50, 3462-3470.
Mu, J.L., Chernick, M., Dong, W., Di Giulio, R.T., Hinton, D.E., 2017. Early life co-exposures to a real-world PAH mixture and hypoxia result in later life and next generation consequences in medaka (Oryzias latipes). Aquatic Toxicology 190, 162-173.
Nagabhushana A, Mishra RK. 2016. Finding clues to the riddle of sex determination in zebrafish. Journal of Biosciences. 41(1):145- 155.
Nelson, K., Schroeder, A., Ankley, G., Blackwell, B., Blanksma, C., Degitz, S., Flynn, K., Jensen, K., Johnson, R., Kahl, M., Knapen, D., Kosian, P., Milsk, R., Randolph, E., Saari, T., Stinckens, E., Vergauwen, L., Villeneuve, D., 2016. Impaired anterior swim bladder inflation following exposure to the thyroid peroxidase inhibitor 2-mercaptobenzothiazole part I: Fathead minnow. Aquatic Toxicology 173, 192-203.
Olmstead AW, Villeneuve DL, Ankley GT, Cavallin JE, Lindberg-Livingston A, Wehmas LC, Degitz SJ. 2011. A method for the determination of genetic sex in the fathead minnow, pimephales promelas, to support testing of endocrine-active chemicals. Environmental Science & Technology. 45(7):3090-3095.
Pandelides Z, Ussery EJ, Overturf MD, Guchardi J, Holdway DA. 2021. Inhibition of swim bladder inflation in japanese medaka (oryzias latipes) embryos following exposure to select pharmaceuticals alone and in combination. Aquatic Toxicology. 234.
Plateroti, M., Kress, E., Mori, J.I., Samarut, J., 2006. Thyroid hormone receptor alpha1 directly controls transcription of the beta- catenin gene in intestinal epithelial cells. Mol Cell Biol 26, 3204-3214.
Reinwald H, Konig A, Ayobahan SU, Alvincz J, Sipos L, Gockener B, Bohle G, Shomroni O, Hollert H, Salinas G et al. 2021. Toxicogenomic fin(ger)prints for thyroid disruption aop refinement and biomarker identification in zebrafish embryos. Science of the Total Environment. 760.
Schneider, M.J., Fiering, S.N., Thai, B., Wu, S.Y., St Germain, E., Parlow, A.F., St Germain, D.L., Galton, V.A., 2006. Targeted disruption of the type 1 selenodeiodinase gene (Dio1) results in marked changes in thyroid hormone economy in mice. Endocrinology 147, 580-589.
Shi, G., Wang, J., Guoa, H., Shenga, N., Cui, Q., Pan, Y., Guob, Y., Sun, Y., Dai, J., 2019. Parental exposure to 6:2 chlorinated polyfluorinated ether sulfonate (F-53B) induced transgenerational thyroid hormone disruption in zebrafish. Science of the Total Environment 665, 855-863.
Stinckens, E., Vergauwen, L., Ankley, G.T., Blust, R., Darras, V.M., Villeneuve, D.L., Witters, H., Volz, D.C., Knapen, D., 2018. An AOP-based alternative testing strategy to predict the impact of thyroid hormone disruption on swim bladder inflation in zebrafish. Aquatic Toxicology 200, 1-12.
Stinckens, E., Vergauwen, L., Blackwell, B.R., Anldey, G.T., Villeneuve, D.L., Knapen, D., 2020. Effect of Thyroperoxidase and Deiodinase Inhibition on Anterior Swim Bladder Inflation in the Zebrafish. Environmental Science & Technology 54, 6213-6223.
Stinckens, E., Vergauwen, L., Schroeder, A., Maho, W., Blackwell, B., Witters, H., Blust, R., Ankley, G., Covaci, A., Villeneuve, D., Knapen, D., 2016. Impaired anterior swim bladder inflation following exposure to the thyroid peroxidase inhibitor 2- mercaptobenzothiazole part II: Zebrafish. Aquatic Toxicology 173, 204-217.
Stolow, M.A., Shi, Y.B., 1995. Xenopus sonic hedgehog as a potential morphogen during embryogenesis and thyroid hormone-dependent metamorphosis. Nucleic Acids Research 23, 2555-2562.
Thisse, C., Degrave, A., Kryukov, G.V., Gladyshev, V.N., Obrecht-Pflumio, S., Krol, A., Thisse, B., Lescure, A., 2003. Spatial and temporal expression patterns of selenoprotein genes during embryogenesis in zebrafish. Gene Expr Patterns 3, 525-532.
van Aerle R, Runnalls TJ, Tyler CR. 2004. Ontogeny of gonadal sex development relative to growth in fathead minnow. Journal of Fish Biology. 64(2):355-369.
Walpita, C.N., Crawford, A.D., Darras, V.M., 2010. Combined antisense knockdown of type 1 and type 2 iodothyronine deiodinases disrupts embryonic development in zebrafish (Danio rerio). General and Comparative Endocrinology 166, 134-141.
Walpita, C.N., Crawford, A.D., Janssens, E.D., Van der Geyten, S., Darras, V.M., 2009. Type 2 iodothyronine deiodinase is essential for thyroid hormone-dependent embryonic development and pigmentation in zebrafish. Endocrinology 150, 530-539.
Wang, J.X., Shi, G.H., Yao, J.Z., Sheng, N., Cui, R.N., Su, Z.B., Guo, Y., Dai, J.Y., 2020. Perfluoropolyether carboxylic acids (novel alternatives to PFOA) impair zebrafish posterior swim bladder development via thyroid hormone disruption. Environment International 134.
Wei, P.H., Zhao, F., Zhang, X.N., Liu, W.M., Jiang, G.B., Wang, H.F., Ru, S.G., 2018. Transgenerational thyroid endocrine disruption induced by bisphenol S affects the early development of zebrafish offspring. Environmental Pollution 243, 800-808.
Winata, C.L., Korzh, S., Kondrychyn, I., Zheng, W., Korzh, V., Gong, Z., 2009. Development of zebrafish swimbladder: The requirement of Hedgehog signaling in specification and organization of the three tissue layers. Developmental Biology 331, 222- 236.
Woolley LD, Qin JG. 2010. Swimbladder inflation and its implication to the culture of marine finfish larvae. Reviews in Aquaculture. 2(4):181-190.
Yin, A., Korzh, S., Winata, C.L., Korzh, V., Gong, Z., 2011. Wnt signaling is required for early development of zebrafish swimbladder. PLoS One 6, e18431.
Yin, A., Korzh, V., Gong, Z., 2012. Perturbation of zebrafish swimbladder development by enhancing Wnt signaling in Wif1 morphants. Biochim Biophys Acta 1823, 236-244.